MNXR176644: stearoyl-[acp] elongase/decarboxylase

Reaction: malonyl-CoA (MNXM1106093) + a stearoyl-[acp] (MNXM6439) = 2 CO2 (MNXM13) + nonadec-1-ene (MNXM64859) + CoA (MNXM727276) + ACP (MNXM740696)
Not balanced or not checked.
Compounds:
- malonyl-CoA (MNXM1106093; chebi:57384), C24H33N7O19P3S, charge -5, SMILES CC(C)(COP(=O)([O-])OP(=O)([O-])OC[C@H]1O[C@@H](N2C=NC3=C2N=CN=C3N)[C@H](O)[C@@H]1OP(=O)([O-])[O-])[C@@H](O)C(=O)NCCC(=O)NCCSC(=O)CC(=O)[O-]
- a stearoyl-[acp] (MNXM6439; metacycM:Stearoyl-ACPs), C32H59N3O9PS*2, charge -1, SMILES [*]N[C@@H](COP(=O)([O-])OCC(C)(C)[C@@H](O)C(=O)NCCC(=O)NCCSC(=O)CCCCCCCCCCCCCCCCC)C([*])=O
- CO2 (MNXM13; chebi:16526), CO2, charge 0, SMILES O=C=O
- nonadec-1-ene (MNXM64859; chebi:64503), C19H38, charge 0, SMILES C=CCCCCCCCCCCCCCCCCC
- CoA (MNXM727276; chebi:57287), C21H32N7O16P3S, charge -4, SMILES CC(C)(COP(=O)([O-])OP(=O)([O-])OC[C@H]1O[C@@H](N2C=NC3=C2N=CN=C3N)[C@H](O)[C@@H]1OP(=O)([O-])[O-])[C@@H](O)C(=O)NCCC(=O)NCCS
- ACP (MNXM740696; seedM:cpd11493)
EC numbers: 2.3.1.-

The same reaction in each source database:
- ModelSEED rxn23515 (stearoyl-[acp] elongase/decarboxylase; RXN-13261.c): 3 H+ + Malonyl-CoA + Stearoyl-[acyl-carrier protein] = CoA + 2 CO2 + ACP + 1-nonadecene
